(D/L3-en-4dHex)1 (Gal)1 (GlcNAc)1 (LFuc)1
KEGG glycan G07908

Properties
Mass: 673.6
Composition: (D/L3-en-4dHex)1 (Gal)1 (GlcNAc)1 (LFuc)1

Cross-references
CCSD
GlyTouCan: G40952VZ
JCGGDB: JCGG-STR013567
